# Anks3-Hif1an complex

Organism: Mus musculus
Source: CORUM
Cell line: HEK 293T cells
Purification: coimmunoprecipitation
Reference: PMID 25671767

Subunits (2):
- Anks3 (ankyrin repeat and sterile alpha motif domain containing 3): Ankyrin repeat and SAM domain-containing protein 3
- Hif1an (hypoxia-inducible factor 1, alpha subunit inhibitor): Hypoxia-inducible factor 1-alpha inhibitor

Functions: kidney development; cilium
